MRPS10: innate immunity interactions
Curated in InnateDB. Organism: Homo sapiens.

ZC3H3 interacts with MRPS10 (physical association). anti bait coimmunoprecipitation, epithelial cell, embryonic kidney cell line, PMID 26186194
ZNF707 interacts with MRPS10 (physical association). anti tag coimmunoprecipitation, epithelial cell, embryonic kidney cell line, PMID 26186194